Pyrimidine synthesis in Cricetulus griseus
Subsystem of iCHOv1_DG44, a genome-scale metabolic model of Cricetulus griseus. It holds 5 reactions.
The model file names no subsystems; reactions are grouped by the subsystem or pathway that their identifiers have in BiGG, VMH, KEGG or MetaCyc, so a group may be only a fragment of its pathway.

- ATP + DTMP → ADP + DTDP in the mitochondria. DTMP kinase in mitochondria (EC 2.7.4.13, 2.7.4.12, 2.7.4.9), no gene assigned. Rhea 13520, 13518; KEGG R02094; MetaNetX MNXR97804.
- DATP + DTMP ⇌ DADP + DTDP in the mitochondria. DTMP Kinase, no gene assigned. MetaNetX MNXR103446.
- DATP + DTMP ⇌ DADP + DTDP in the nucleus. RE0452, no gene assigned. MetaNetX MNXR103446.
- DATP + DTDP ⇌ DADP + DTTP in the cytosol. Nucleoside-Diphosphate Kinase, no gene assigned. MetaNetX MNXR103447.
- DGTP + Deoxyuridine ⇌ DGDP + DUMP + H+ in the cytosol. Thymidine Kinase, no gene assigned. MetaNetX MNXR103518.